MNXR198195: leucocyanidin oxygenase

Reaction: 2-oxoglutarate + (2R,3S,4S)-leucocyanidin + O2 = taxifolin + CO2 + succinate + H2O
Mass and charge balanced.
Compounds:
- 2-oxoglutarate (MNXM1368744; chebi:16810), C5H4O5, charge -2, SMILES O=C([O-])CCC(=O)C(=O)[O-]
- (2R,3S,4S)-leucocyanidin (MNXM727079; chebi:11412), C15H14O7, charge 0, SMILES OC1=CC(O)=C2C(=C1)O[C@H](C1=CC(O)=C(O)C=C1)[C@@H](O)[C@H]2O
- O2 (MNXM735438; chebi:15379), O2, charge 0, SMILES O=O
- taxifolin (MNXM1370061; metacycM:Dihydroquercetins), C15H12O7, charge 0, SMILES O=C1C2=C(C=C(O)C=C2O)OC(C2=CC=C(O)C(O)=C2)[C@H]1O
- CO2 (MNXM13; chebi:16526), CO2, charge 0, SMILES O=C=O
- succinate (MNXM25; chebi:30031), C4H4O4, charge -2, SMILES O=C([O-])CCC(=O)[O-]
- H2O (WATER; mnx:WATER), H2O, charge 0, SMILES [H]O[H]
EC numbers: 1.14.11.19 (Transferred entry: 1.14.20.4)

The same reaction in each source database:
- ModelSEED rxn17062 (leucocyanidin oxygenase; 1.14.11.19-RXN.c; anthocyanidin synthase; leucocyanidin,2-oxoglutarate:oxygen oxidoreductase): O2 + 2-Oxoglutarate + Resivit = H2O + CO2 + Succinate + Dihydroquercetins
- ModelSEED rxn46943 (Leucoanthocyanidin dioxygenase): O2 + 2-Oxoglutarate + Resivit = H2O + CO2 + Succinate + H+ + (4S)-2,3-dehydro-leucocyanidin
